A drug

Properties:
Formula: C21H23NO3
Exact mass: 337.1678
Mol weight: 337.41

Efficacy:
Antiallergic, H1 receptor antagonist

Targets:
HRH1

Pathways of the targets:
Calcium signaling pathway (hsa04020)
Neuroactive ligand-receptor interaction (hsa04080)

Class:
Anti-allergic agent
DG01557  Histamine receptor antagonist
DG01482  Histamine receptor H1 antagonist

Name of this drug: Olopatadine (INN)
KEGG drug D08293

Classification:
Anatomical Therapeutic Chemical (ATC) classification > R RESPIRATORY SYSTEM > R01 NASAL PREPARATIONS > R01A DECONGESTANTS AND OTHER NASAL PREPARATIONS FOR TOPICAL USE > R01AC Antiallergic agents, excl. corticosteroids > R01AC08 Olopatadine
Anatomical Therapeutic Chemical (ATC) classification > S SENSORY ORGANS > S01 OPHTHALMOLOGICALS > S01G DECONGESTANTS AND ANTIALLERGICS > S01GX Other antiallergics > S01GX09 Olopatadine
Drug groups > Anti-allergic agent > DG01557  Histamine receptor antagonist > DG01482  Histamine receptor H1 antagonist > DG01039  Olopatadine
Target-based classification of drugs > G Protein-coupled receptors > Rhodopsin family > Histamine > HRH1

Comment:
Loratadine derivative
Same as: C07789
ATC code: R01AC08 S01GX09
Chemical structure group: DG01039
Product (DG01039): D01192<JP/US>
Product (mixture): D12501<US>

Cross-references:
CAS: 113806-05-6
PubChem: 96024980
LigandBox: D08293
NIKKAJI: J485.528K
